# lipooligosaccharide transport system ATP-binding protein
KEGG ortholog K09695
Symbol: nodI

[Pathways]
* ABC transporters (map02010)

[Functional classification]
* KEGG Orthology (KO) > Brite Hierarchies > Protein families: signaling and cellular processes > Transporters
* Transporters > ABC transporters, prokaryotic type > ABC-2 type and other transporters > Lipooligosaccharide transporter

[Cross-references]
* COG: COG1131
* TC: 3.A.1.102

[References]
* Braibant M et al. The ATP binding cassette (ABC) transport systems of Mycobacterium tuberculosis. FEMS Microbiol Rev 24:449-67 (2000) doi:10.1111/j.1574-6976.2000.tb00550.x
* Gottfert M et al. Identification of nodS and nodU, two inducible genes inserted between the Bradyrhizobium japonicum nodYABC and nodIJ genes. Mol Plant Microbe Interact 3:308-16 (1990) PMID:2134855
* Saier MH Jr et al. Evolutionary origins of multidrug and drug-specific efflux pumps in bacteria. FASEB J 12:265-74 (1998) PMID:9506471
